A pathway curated in 14 organisms.

Sub-pathway: dopamine from L-tyrosine
Step 1 of 2:
- Tyrosine 3-monooxygenase (EC 1.14.16.2), 12 proteins: (6R)-L-erythro-5,6,7,8-tetrahydrobiopterin + L-tyrosine + O2 = (4aS,6R)-4a-hydroxy-L-erythro-5,6,7,8-tetrahydrobiopterin + L-dopa
Step 2 of 2:
- Aromatic-L-amino-acid decarboxylase (EC 4.1.1.28), 6 proteins: L-dopa + H(+) = dopamine + CO2; 5-hydroxy-L-tryptophan + H(+) = serotonin + CO2
- Probable aromatic-L-amino-acid decarboxylase (EC 4.1.1.28), 1 protein: L-dopa + H(+) = dopamine + CO2; 5-hydroxy-L-tryptophan + H(+) = serotonin + CO2

Pathway: dopamine biosynthesis (catecholamine biosynthesis).
